Organism: Listeria innocua serovar 6a (strain ATCC BAA-680 / CLIP 11262)

Sub-pathway: (S)-tetrahydrodipicolinate from L-aspartate
Step 3 of 4: 4-hydroxy-tetrahydrodipicolinate synthase, gene dapA (lin1474), UniProt Q92BS0, EC 4.3.3.7
  L-aspartate 4-semialdehyde + pyruvate = (2S,4S)-4-hydroxy-2,3,4,5-tetrahydrodipicolinate + H2O + H(+) [RHEA:34171]
  Location: Cytoplasm
  Function: Catalyzes the condensation of (S)-aspartate-beta-semialdehyde [(S)-ASA] and pyruvate to 4-hydroxy-tetrahydrodipicolinate (HTPA).
  Evidence for the pathway: by sequence model
Step 4 of 4: 4-hydroxy-tetrahydrodipicolinate reductase, gene dapB (lin2021), UniProt Q92AA1, EC 1.17.1.8
  (S)-2,3,4,5-tetrahydrodipicolinate + NAD(+) + H2O = (2S,4S)-4-hydroxy-2,3,4,5-tetrahydrodipicolinate + NADH + H(+) [RHEA:35323]
  (S)-2,3,4,5-tetrahydrodipicolinate + NADP(+) + H2O = (2S,4S)-4-hydroxy-2,3,4,5-tetrahydrodipicolinate + NADPH + H(+) [RHEA:35331]
  Location: Cytoplasm
  Evidence for the pathway: by sequence model

Sub-pathway: LL-2,6-diaminopimelate from (S)-tetrahydrodipicolinate (acetylase route)
Step 1 of 3: 2,3,4,5-tetrahydropyridine-2,6-dicarboxylate N-acetyltransferase, gene dapH (lin1010), UniProt Q92D11, EC 2.3.1.89
  (S)-2,3,4,5-tetrahydrodipicolinate + acetyl-CoA + H2O = L-2-acetamido-6-oxoheptanedioate + CoA [RHEA:13085]
  Function: Catalyzes the transfer of an acetyl group from acetyl-CoA to tetrahydrodipicolinate.
  Evidence for the pathway: by sequence model
Step 3 of 3: N-acetyldiaminopimelate deacetylase, gene lin1011, UniProt Q92D10, EC 3.5.1.47
  N-acetyl-(2S,6S)-2,6-diaminopimelate + H2O = (2S,6S)-2,6-diaminopimelate + acetate [RHEA:20405]
  Evidence for the pathway: by sequence model

Sub-pathway: DL-2,6-diaminopimelate from LL-2,6-diaminopimelate
Step 1 of 1: Diaminopimelate epimerase, gene dapF (lin2126), UniProt Q929Z7, EC 5.1.1.7
  (2S,6S)-2,6-diaminopimelate = meso-2,6-diaminopimelate [RHEA:15393]
  Location: Cytoplasm
  Evidence for the pathway: by sequence model

Pathway: L-lysine biosynthesis via DAP pathway (amino-acid biosynthesis) in Listeria innocua serovar 6a (strain ATCC BAA-680 / CLIP 11262).
